MNXR108698: (S)-mandelate dehydrogenase

Reaction: Reduced acceptor (MNXM1102419) + 4-hydroxyphenylglyoxylate (MNXM2085) = (S)-4-hydroxymandelate (MNXM1301) + Acceptor (MNXM8975)
Not balanced or not checked.
Compounds:
- Reduced acceptor (MNXM1102419; keggC:C00030)
- 4-hydroxyphenylglyoxylate (MNXM2085; chebi:58586), C8H5O4, charge -1, SMILES O=C([O-])C(=O)C1=CC=C(O)C=C1
- (S)-4-hydroxymandelate (MNXM1301; chebi:17210), C8H7O4, charge -1, SMILES O=C([O-])[C@@H](O)C1=CC=C(O)C=C1
- Acceptor (MNXM8975; keggC:C00028)
EC numbers: 1.1.99.31 ((S)-mandelate dehydrogenase)

The same reaction in each source database:
- KEGG R04160: (S)-4-Hydroxymandelate + Acceptor <=> 4-Hydroxyphenylglyoxylate + Reduced acceptor
